Organism: Mus musculus

Receptors in cell-cell communication lists:
[this ligand] (SLAM family member 6): listed by ConnectomeDB2025; inferred from the human pair; PMID 15153464

Ligand: Slamf6
Protein name: SLAM family member 6